all-trans retinoic acid-induced differentiation factor
KEGG ortholog K28025
Symbol: ATRAID

Functional classification
- KEGG Orthology (KO) > Brite Hierarchies > Protein families: genetic information processing > Membrane trafficking
- KEGG Orthology (KO) > Brite Hierarchies > Protein families: signaling and cellular processes > Transporters
- Membrane trafficking > Endosome - Lysosome transport > Others > Lysosomal membrane proteins
- Transporters > Other transporters > Others

Genes in model organisms
- Homo sapiens (human): ATRAID
- Mus musculus (house mouse): Atraid
- Rattus norvegicus (rat): Atraid
- Danio rerio (zebrafish): atraid

Cross-references
- GO: 0042910
- TC: 9.B.87.5.1 9.B.87.5.4 9.B.87.5.6

References
- Yu F et al. Apoptosis related protein 3, an ATRA-upregulated membrane protein arrests the cell cycle at G1/S phase by decreasing the expression of cyclin D1. Biochem Biophys Res Commun 358:1041-6 (2007) PMID:17524364
